EC 1.1.1.149: 20alpha-hydroxysteroid dehydrogenase (BRENDA) (part 1 of 4)
Reaction: 17alpha,20alpha-dihydroxypregn-4-en-3-one + NAD(P)+ = 17alpha-hydroxyprogesterone + NAD(P)H + H+
Class: Oxidoreductases > Acting on the CH-OH group of donors > With NAD+ or NADP+ as acceptor
Synonyms: 20-alpha-HSD, 20-alpha-hydroxysteroid dehydrogenase, 20alpha-HSD, 20alpha-HSDH, 20alpha-hydroxy steroid dehydrogenase, 20alpha-hydroxysteroid dehydrogenase, 20alpha-hydroxysteroid oxidoreductase, 20alpha-OH-SDH, 20beta-HSDH, 20beta-hydroxysteroid dehydrogenase, 3alpha-HSOR, 3alpha-hydroxysteroid oxidoreductase, AKR1C1, AKR1C14, AKR1C23, AKR1C3, AKR1C5, AKR1C9, aldo-keto reductase family 1 member C1, HSD1, More
KEGG pathways: Glycerolipid metabolism; Steroid hormone biosynthesis
BRENDA pathways: degradation of sugar acids; lipid metabolism
MetaCyc pathways: D-galacturonate degradation IV; cytidine-5'-diphosphate-glycerol biosynthesis

Strickler, R.C.; Tobias, B.; Covey, D.F. Human placental 17beta-estradiol dehydrogenase and 20alpha-hydroxysteroid dehydrogenase. Two activities at a single enzyme active site (1981), J. Biol. Chem., 256, 316-321.
Organisms: Homo sapiens
Substrates and products: progesterone + NAD(P)H <=> 20alpha-hydroxyprogesterone + NAD(P)+
Cofactors: NADP+; NADPH
Inhibitors (-): 16alpha-Bromoacetoxyprogesterone
KM: 0.2 mM for progesterone; 2.5 mM for 20alpha-hydroxyprogesterone
Specific activity: 0.038-0.046 µmol/min/mg (calculated from 17beta-estadiol dehydrogenase activity)
Source tissue: placenta
Subunits: dimer (2 * 35000, SDS disc gel electrophorese); monomer (1 * 35000, SDS-PAGE)
Molecular weight: 35000 Da (1 * 35000, SDS-PAGE); 35000 Da (2 * 35000, SDS disc gel electrophorese); 68000 Da
Purification: co-purification with 17beta-estradiol dehydrogenase, EC 1.1.1.62, affinity chromatography

Noda, K.; Shiota, K.; Takahashi, M. Purification and characterization of rat ovarian 20alpha-hydroxysteroid dehydrogenase (1991), Biochim. Biophys. Acta, 1079, 112-118.
Organisms: Rattus norvegicus, Rattus norvegicus Wistar-Imamichi
Protein: female, Wistar-Imamichi strain [Rattus norvegicus, Rattus norvegicus Wistar-Imamichi]
Substrates and products: 17alpha-hydroxyprogesterone + NADPH -> 17alpha,20alpha-dihydroxyprogesterone + NADP+ [Rattus norvegicus, Rattus norvegicus Wistar-Imamichi]; no activity with corticosterone and 5alpha-dihydrotestosterone as substrates, other substrate: 17alpha-hydroxyprogesterone [Rattus norvegicus, Rattus norvegicus Wistar-Imamichi]; progesterone + NADPH <=> 20alpha-hydroxyprogesterone + NADP+ [Rattus norvegicus, Rattus norvegicus Wistar-Imamichi]
Cofactors: NADP+ [Rattus norvegicus]; NADPH [Rattus norvegicus]
KM: 0.00087 mM for NADP+ (HSD2) [Rattus norvegicus]; 0.00105 mM for NADP+ (HSD1) [Rattus norvegicus]; 0.00475 mM for 20alpha-hydroxy-4-pregnen-3-one (HSD1) [Rattus norvegicus]; 0.00516 mM for 20alpha-hydroxy-4-pregnen-3-one (HSD2) [Rattus norvegicus]
Specific activity: 0.2769 µmol/min/mg (HSD2, reduction of 17alpha-hydroxyprogesterone) [Rattus norvegicus]; 1.462 µmol/min/mg (HSD1, reduction of 17alpha-hydroxyprogesterone) [Rattus norvegicus]; 3.815 µmol/min/mg (HSD2, reduction of progesterone) [Rattus norvegicus]; 4.618 µmol/min/mg (HSD1) [Rattus norvegicus]; 6.515 µmol/min/mg (HSD2) [Rattus norvegicus]; 8.154 µmol/min/mg (HSD1, reduction of progesterone) [Rattus norvegicus]
Source tissue: ovary [Rattus norvegicus]
Subunits: monomer (1 * 33000, SDS-PAGE) [Rattus norvegicus]
Molecular weight: 33000 Da (1 * 33000, SDS-PAGE) [Rattus norvegicus]; 41000 Da (gel filtration, non-reducing conditions) [Rattus norvegicus]
Crystal structure: isozyme HSD1, HSD2 [Rattus norvegicus]
Purification: isozyme HSD1 and HSD2, anion-exchange and affinity chromatography, capillary electrophoresis [Rattus norvegicus]

Krafft, A.E.; Hylemon, P.B. Purification and characterization of a novel form of 20alpha-hydroxysteroid dehydrogenase from Clostridium scindens (1989), J. Bacteriol., 171, 2925-2932.
Organisms: [Clostridium] scindens
Protein: ATCC 35704
Substrates and products: 11-deoxycortisol + NADH -> ? + NAD+; 17alpha,21-dihydroxyadrenocorticosteroid + NAD(P)H -> ? + NADP+ (NADH preferred); 5beta-dihydrocortisol + NADH <=> ? + NAD+; cortisol + NADH <=> 20alpha-dihydrocortisol + NAD+; cortisone + NADH -> ? + NAD+
Cofactors: NAD+; NADH (preferred under optimum conditions for reduction of cortisol); NADPH (50% of NADH-activity)
Inhibitors (-): NADH (concentrations above 0.1 mM)
KM: 0.0081 mM for NADH (cortisone 0.05 mM); 0.022 mM for cortisone (NADH, pH 6.3); 0.032 mM for cortisol (NADH, pH 6.3); 0.041 mM for 20alpha-dihydrocortisol (NAD+, pH 7.9); 0.526 mM for NAD+ (20alpha-dihydrocortisol)
Specific activity: 0.282 µmol/min/mg (measured with cortisone)
Subunits: tetramer (4 * 40000, identical, SDS-PAGE, N-terminal amino acid sequence)
Molecular weight: 40000 Da (4 * 40000, identical, SDS-PAGE, N-terminal amino acid sequence); 160000 Da (+/-2000 SDS-PAGE, PAGE, gel filtration-HPLC)
pH optimum: 6-6.5 (steroid reduction e.g. 20alpha-dihydrocortisol with MES, MOPS or sodium phosphate, NADH); 8 (steroid oxidation e.g. cortisol with Tris hydrochloride, NAD+)
pH range: 5.4-7.6 (steroid reduction e.g. 20alpha-dihydrocortisol with MES, MOPS or sodium phosphate, NADH); 6.3-9 (steroid oxidation e.g. cortisol with Tris hydrochloride, NAD+)
Stability: 2-mercaptoethanol for stabilization during purification; glycerol for prevention of large activity loss
Storage: 4°C or -20°C, above 0.5 mg of purified protein per ml, 50 mM phosphate buffer, pH 6.8, 10 mM 2-mercaptoethanol, 50% glycerol, v/v, several days; 4°C pH 6-7; no activity after single freeze-thaw of enzyme at any stage
Purification: anion exchange and affinity chromatography, gel filtration, HPLC

Pongsawasdi, P.; Anderson, B.M. Studies of the coenzyme binding site of rat ovarian 20alpha-hydroxysteroid dehydrogenase (1985), Arch. Biochem. Biophys., 238, 280-289.
Organisms: Rattus norvegicus
Reaction and mechanism: 17alpha,20alpha-dihydroxypregn-4-en-3-one + NAD(P)+ = 17alpha-hydroxyprogesterone + NAD(P)H + H+ (bibi mechanism)
Natural substrates and products: progesterone + NAD(P)H <=> 20alpha-hydroxypregn-4-en-3-one + NAD(P)+
Substrates and products: progesterone + NAD(P)H <=> 20alpha-hydroxypregn-4-en-3-one + NAD(P)+ (i.e. pregn-4-en-3-one, importance of sulfhydryl groups in the functioning of the enzyme); progesterone + NADPH <=> 20alpha-hydroxyprogesterone + NADP+
Cofactors: NAD(P)+; NAD(P)H (the 2-phosphate, the diphosphate, and the positively charged ring nitrogen are important features of the coenzyme structure in binding to the coenzyme-binding site of the enzyme); NADP+; NADPH
Inhibitors (-): 2',5'-adenosine bisphosphate (competitive inhibition versus NADP+); 2',5'-ADP (coenzyme-competitive inhibitor); 2'-adenylic acid (coenzyme-competitive inhibitor); 2'-phosphoadenosine diphosphoribose (coenzyme-competitive inhibitor); 3',5'-cyclic AMP (coenzyme-competitive inhibitor); 3-Aminopyridine 1,N6-ethenoadenine dinucleotide phosphate (NADP analog, competitive inhibitor); 3-Aminopyridine adenine dinucleotide phosphate (NADP analog, competitive inhibitor); 5'-adenosine diphosphate; 5'-Adenosine triphosphate; 5'-adenylic acid (coenzyme-competitive inhibitor); 5'-ADP (coenzyme-competitive inhibitor); 5'-ATP (coenzyme-competitive inhibitor); adenosine 2'-monophospho- 5'-diphosphoribose (strong inhibition); adenosine diphosphoribose (coenzyme-competitive inhibitor); aminopyridine 1,N6-ethenoadenine dinucleotide phosphate; aminopyridine adenine dinucleotide phosphate; carboxylic acid (competitive for acetic and propionic acid, mixed-type from pentanoic to undecanoic acid with exception of heptanoic acid); Diazotized 3-aminopyridine 1,N6-ethenoadenine dinucleotide phosphate (NADP+ analog, competitive inhibitor); Diazotized 3-aminopyridine adenine dinucleotide phosphate (NADP analog, competitive inhibitor); linear monocarboxylic acids (slight inhibition, overview); linear N-alkylammonium chloride derivatives (slight inhibition, overview); adenosine: no inhibition, important features of coenzyme structure binding to coenzyme-binding site are 2'-phosphate, diphosphate and the positively charged ring nitrogen, hydrophobic region nearby the NADP-binding site might be responsible for nonpolar faciliation of the rates of maleimide inactivation; no inhibition by ATP, 3,5-cyclic AMP, and by adenosine up to 7.5 mM; N-1-butylnicotinamide chloride (inhibition of the ovarian enzyme, competitive inhibition versus NADP+); N-1-decylnicotinamide chloride (inhibition of the ovarian enzyme, mixed type inhibition versus NADP+); N-1-dodecylnicotinamide chloride (inhibition of the ovarian enzyme, mixed type inhibition versus NADP+); N-1-ethylnicotinamide chloride (inhibition of the ovarian enzyme, competitive inhibition versus NADP+); N-1-heptylnicotinamide chloride (inhibition of the ovarian enzyme, competitive inhibition versus NADP+); N-1-hexylnicotinamide chloride (inhibition of the ovarian enzyme, competitive inhibition versus NADP+); N-1-methylnicotinamide chloride (inhibition of the ovarian enzyme, competitive inhibition versus NADP+); N-1-nonylnicotinamide chloride (inhibition of the ovarian enzyme, mixed type inhibition versus NADP+); N-1-octylnicotinamide chloride (inhibition of the ovarian enzyme, mixed type inhibition versus NADP+); N-1-pentylnicotinamide chloride (inhibition of the ovarian enzyme, competitive inhibition versus NADP+); N-1-propylnicotinamide chloride (inhibition of the ovarian enzyme, competitive inhibition versus NADP+); N-1-undecylnicotinamide chloride (inhibition of the ovarian enzyme, mixed type inhibition versus NADP+); N-alkylammonium chloride (competitive from pentyl to heptyl, mixed type from nonyl to dodecyl); N-alkylmaleimides (coenzyme-competitive inhibition, varying in chainlength from N-ethyl- to N-octylmaleimide, effectively inactivated the enzyme through pseudo-first-order rate processes, overview); N1-alkylnicotinamide chloride (competitive from methyl to heptyl, mixed-type from octyl to dodecyl with respect to NADP); NAD+ (NADP analog, competitive inhibitor); NADP+ (coenzyme-competitive inhibitor)
Ki: inhibition kinetics; 0.0005 mM for Diazotized 3-aminopyridine adenine dinucleotide phosphate (pH 7.8, 23°C); 0.00074 mM for NADP+ (pH 7.8, 23°C); 0.00087 mM for adenosine 2'-monophospho- 5'-diphosphoribose (pH 7.8, 23°C); 0.00134 mM for 2',5'-adenosine bisphosphate (pH 7.8, 23°C); 0.0029 mM for aminopyridine adenine dinucleotide phosphate (pH 7.8, 23°C); 0.01 mM for aminopyridine 1,N6-ethenoadenine dinucleotide phosphate (pH 7.8, 23°C); 0.022 mM for Diazotized 3-aminopyridine 1,N6-ethenoadenine dinucleotide phosphate (pH 7.8, 23°C); 0.148 mM for 2'-adenylic acid (pH 7.8, 23°C); 0.205 mM for N-1-methylnicotinamide chloride (pH 7.8, 23°C); 0.34 mM for ADP (pH 7.8, 23°C); 0.487 mM for N-1-undecylnicotinamide chloride (pH 7.8, 23°C); 0.95 mM for adenosine diphosphoribose (pH 7.8, 23°C); 1.24 mM for N-1-decylnicotinamide chloride (pH 7.8, 23°C); 2.84 mM for 5'-adenylic acid (pH 7.8, 23°C); 3.29 mM for N-1-nonylnicotinamide chloride (pH 7.8, 23°C); 3.39 mM for N-1-heptylnicotinamide chloride (pH 7.8, 23°C); 4.01 mM for N-1-octylnicotinamide chloride (pH 7.8, 23°C); 6.59 mM for N-1-hexylnicotinamide chloride (pH 7.8, 23°C); 8.24 mM for N-1-propylnicotinamide chloride (pH 7.8, 23°C); 8.95 mM for N-1-ethylnicotinamide chloride (pH 7.8, 23°C); 9.29 mM for N-1-butylnicotinamide chloride (pH 7.8, 23°C); 9.35 mM for N-1-pentylnicotinamide chloride (pH 7.8, 23°C); 14.8 mM for N-1-methylnicotinamide chloride (pH 7.8, 23°C)
Source tissue: ovary
pH optimum: 7.8 (assay at)
Temperature optimum: 23 °C (assay at)
Thermal stability: NADP+ protects against thermal inactivation
Stability: NADP+ protects against thermal denaturation, steroid substrate does not
Purification: gel filtration, affinity chromatography
Names used: 20alpha-HSD

Blomquist, C.H.; Lindemann, N.J.; Hakanson, E.Y. 17beta-Hydroxysteroid and 20alpha-hydroxysteroid dehydrogenase activities of human placental microsomes: kinetic evidence for two enzymes differing in substrate specificity (1985), Arch. Biochem. Biophys., 239, 206-215.
Organisms: Homo sapiens
Substrates and products: 20alpha-dihydroprogesterone + NAD+ -> progesterone + NADH
Inhibitors (-): 5alpha-dihydrotestosterone; 5beta-dihydrotestosterone
KM: 0.0023 mM for 20alpha-hydroxy-4-pregnen-3-one
Source tissue: placenta

Pongsawasdi, P.; Anderson, B.M. Inactivation of rat ovarian 20alpha-hydroxysteroid dehydrogenase by N-alkylmaleimides (1984), Arch. Biochem. Biophys., 233, 481-488.
Organisms: Rattus norvegicus
Natural substrates and products: progesterone + NAD(P)H <=> 20alpha-hydroxypregn-4-en-3-one + NAD(P)+
Substrates and products: 20alpha-hydroxyprogesterone + NADP+ -> progesterone + NADPH; progesterone + NAD(P)H <=> 20alpha-hydroxypregn-4-en-3-one + NAD(P)+ (i.e. pregn-4-en-3-one, importance of sulfhydryl groups in the functioning of the enzyme)
Cofactors: NAD(P)+; NAD(P)H; NADP+
Metals and ions: K+ (activates)
Inhibitors (-): 2,4-Pentanedione (pH profile for the inactivation, overview); 3-Aminopyridine adenine dinucleotide phosphate (diazotized, coenzyme-competitive at 25°C, pH 7.4, reversible binding); Fluorescein mercuric acetate; Maleimide (pH profile for the inactivation, overview); apparent second-order rate constants for inactivation are observed to increase with increasing chain length of the N-alkylmaleimide used, NADP-and coenzyme-competitive inhibitors such as 3-aminopyridine adenine dinucleotide phosphate and various adenosine derivatives protect the enzyme against maleimide inactivation, whereas no protection is observed with the steroid substrate, overview; NADP+, 3-aminopyridine adenine dinucleotide phosphate and three adenosine derivatives protect enzyme against inactivation by N-ethylmaleimide, 20alpha-hydroxyprogesterone does not and N1-ethylnicotinamide chloride not significantly; sulfhydryl groups are modified during inactivation; N-Alkylmaleimide (N-ethylmaleimide and N-butylmaleimide to N-octylmaleimide at 25°C, pH 7.7); N-Butylmaleimide (inactivation via sulfhydryl groups of the enzyme in a nonpolar region); N-ethylmaleimide (inactivation via sulfhydryl groups of the enzyme in a nonpolar region); N-Heptylmaleimide (inactivation via sulfhydryl groups of the enzyme in a nonpolar region); N-Hexylmaleimide (inactivation via sulfhydryl groups of the enzyme in a nonpolar region); N-Octylmaleimide (inactivation via sulfhydryl groups of the enzyme in a nonpolar region); N-Pentylmaleimide (inactivation via sulfhydryl groups of the enzyme in a nonpolar region)
Ki: inhibition kinetics
Source tissue: ovary
pH optimum: 7.7 (assay at)
Temperature optimum: 25 °C (assay at)
Names used: 20alpha-HSD

Pongsawasdi, P.; Anderson, B.M. Kinetic studies of rat ovarian 20alpha-hydroxysteroid dehydrogenase (1984), Biochim. Biophys. Acta, 799, 51-58.
Organisms: Rattus norvegicus
Protein: female, nonpregnant, DUB:(SD)
Reaction and mechanism: 17alpha,20alpha-dihydroxypregn-4-en-3-one + NAD(P)+ = 17alpha-hydroxyprogesterone + NAD(P)H + H+ (bibi mechanism)
Substrates and products: 20alpha-hydroxypregn-4-en-3-one + 3-acetylpyridine adenine dinucleotide phosphate <=> ?; 20alpha-hydroxypregn-4-en-3-one + nicotinamide 1,N6-ethenoadenine dinucleotide phosphate <=> ?; 20alpha-hydroxypregn-4-en-3-one + nicotinamide hypoxanthine dinucleotide phosphate <=> ?; 20alpha-hydroxypregn-4-en-3-one + thionicotinamide adenine dinucleotide phosphate <=> ?; no activity with 20alpha-hydroxy-4-pregnen-3-one; progesterone + NADPH <=> 20alpha-hydroxyprogesterone + NADP+
Cofactors: 3-acetylpyridine adenine dinucleotide phosphate (coenzyme analog); NADP+ (coenzyme); NADPH; nicotinamide 1,N6-ethenoadenine dinucleotide phosphate (coenzyme analog); nicotinamide hypoxanthine dinucleotide phosphate (coenzyme analog); thio-NADP+ (coenzyme analog)
Inhibitors (-): 17beta-estradiol (20alpha-hydroxyprogesterone analog, competitive or noncompetitive depending on variable substrate); 2'-phosphoadenosine diphosphoribose (NADP+ analog, competitive or noncompetitive depending on variable substrate); 3-Aminopyridine adenine dinucleotide phosphate; no inhibition by NADPH with saturating concentration of NADP+; NADPH (competitive and noncompetitive product inhibition with respect to NADP+ depending on substrate concentrations); progesterone (noncompetitive product inhibition)
KM: 0.0007 mM for NADP+ (spectrophotometric, pH 6.8); 0.00088 mM for NADP+ (fluorometric, pH 7.8); 0.00102 mM for 20alpha-hydroxy-4-pregnen-3-one (spectrophotometric, pH 6.8); 0.00138 mM for NADPH (spectrophotometric, pH 6.8); 0.00162 mM for 20alpha-hydroxy-4-pregnen-3-one (fluorometric, pH 7.8); 0.00186 mM for thionicotinamide adenine dinucleotide phosphate (NADP analog); 0.00208 mM for 3-acetylpyridine adenine dinucleotide phosphate (NADP analog); 0.00538 mM for progesterone (spectrophotometric pH 6.8); 0.0588 mM for nicotinamide hypoxanthine dinucleotide phosphate (NADP analog); 0.1429 mM for nicotinamide 1,N6-ethenoadenine dinucleotide phosphate (NADP analog)
Specific activity: 3.48 µmol/min/mg
Source tissue: ovary
Subunits: monomer (1 * 38000, SDS-PAGE)
Molecular weight: 35000 Da (gel filtration); 38000 Da (1 * 38000, SDS-PAGE)
pH optimum: 7.8 (varying NADP+ or 20alpha-hydroxyprogesterone concentrations)
Thermal stability: NADP+ protects against thermal inactivation; 25 °C (20 min); 38 °C (half-life 7.6 min)
Stability: NADP+ protects against thermal inactivation, 20alpha-hydroxyprogesterone does not
Storage: -15°C, 0.005 mg/ml, 0.01 M potassium phosphate buffer, pH 8.0, 50% propylene glycol, 0.2 M KCl, 2 months
Purification: gel filtration, affinity chromatography

Robertson, W.R.; Frost, J.; Hoyer, P.E.; Weinkove, C. 20alpha-Hydroxysteroid dehydrogenase activity in the rat corpus luteum; a quantitative cytochemical study (1982), J. Steroid Biochem., 17, 237-243.
Organisms: Rattus norvegicus
Protein: adult, female, Sprague-Dawley
Substrates and products: no activity with 20beta isomer of 20alpha-hydroxyprogesterone, rising activity with 20alpha-hydroxyprogesterone concentrations over the range 0.05-1.0 mM, increasing activity with NADP+ over the range 0.01-0.2 mM, no NAD+ activity over this concentration range; progesterone + NADPH -> 20alpha-hydroxyprogesterone + NADP+
Cofactors: nitroblue tetrazolium as hydrogen acceptor; NADP+
Activators (+): Dimethyl formamide (5-10%)
Inhibitors (-): 17alpha-hydroxyprogesterone (most inhibitory at pH 8.0, significant at pH 6.8); 20beta-hydroxypregn-4-en-3-one (marginally inhibitory at pH 8.0); androstendione (most inhibitory at pH 8.0); phenazine methosulfate (0.01-0.3 mg/ml); progesterone (1.5 mM marginally inhibitory at pH 8.0, 0.75-1.5 mM reduces activity at pH 6.8 by 46 and 60%, respectively; most inhibitory at pH 8.0, significant at pH 6.8)
KM: 0.025 mM for NADP+ (0.01-0.1 mM, 6 min); 0.3 mM for 20alpha-hydroxyprogesterone (0.015-0.1 mM, 6 min)
Source tissue: unfixed tissue section, soluble, retention by PVA; ovary
pH optimum: 7.8-8.2
pH range: 6.5-9 (pH 6.8 favouring progesterone to 20alpha-hydroxyprogesterone reaction and pH 8.0 vice versa)
Thermal stability: 20 °C (30 min); 37 °C (6 min)

Mori, M.; Wiest, W.G. Purification of rat ovary 20alpha-hydroxysteroid dehydrogenase by affinity chromatography (1979), J. Steroid Biochem., 11, 1443-1449.
Organisms: Rattus norvegicus
Protein: young, pregnant, female
Substrates and products: 20alpha-hydroxyprogesterone + NADP+ -> progesterone + NADPH; no activity with 20beta-hydroxypregn-4-en-3-one, 5alpha-pregnan-3,20-dione, 3beta-hydroxy-5alpha-pregnan-20-one and 3alpha,20alpha-dihydroxy-5alpha-pregnane
Cofactors: NADP+
Specific activity: 8.318 µmol/min/mg
Source tissue: ovary
Subunits: monomer
Storage: 4°C, cytosol preparation prior to purification, several months
Purification: ion exchange chromatography

Shikita, M.; Tsuneoka, K. Non-oligomeric nature of porcine testicular 20alpha-hydroxysteroid dehydrogenase (1976), FEBS Lett., 66, 4-7.
Organisms: Sus scrofa
Substrates and products: 17alpha-hydroxyprogesterone + NADPH + H+ -> 17alpha,20alpha-dihydroxy-pregn-4-en-3-one + NADP+
Cofactors: NADPH
Inhibitors (-): glycerol (inhibition partially reversed by cysteine)
Source tissue: testis
Molecular weight: 35000 Da (gel filtration, ultracentrifugation, SDS-PAGE)
Storage: glycerol
Purification: six step procedure, ammonium sulfate fractionation, chromatography, gel filtration

Hatano-Sato, F.; Takagi, Y.; Shikita, M. Hydrogen transfer from NADPH to steroid by testicular 20alpha-hydroxysteroid dehydrogenase: stereospecficity and isotope effect (1973), J. Biochem., 74, 1065-1067.
Organisms: Sus scrofa
Substrates and products: 17alpha-hydroxyprogesterone + NADPH + H+ -> 17alpha,20alpha-dihydroxy-pregn-4-en-3-one + NADP+
Cofactors: NADPH (4A-hydrogen transfer, rate-limiting step)
Source tissue: testis
Purification: six step procedure, ammonium sulfate fractionation, chromatography, gel filtration

Sato, F.; Takagi, Y.; Shikita, M. 20alpha-Hydroxysteroid dehydrogenase of porcine testes (1972), J. Biol. Chem., 247, 815-823.
Organisms: Sus scrofa
Substrates and products: 17alpha-hydroxy-progesterone + NADH + H+ <=> 17alpha,20alpha-dihydroxypregn-4-en-3-one + NAD+; 17alpha-hydroxycorticosterone + NADPH -> ? + NADP+ (less reactive than with 17alpha-hydroxyrogesterone); 17alpha-hydroxyprogesterone + NAD(P)H + H+ <=> 17alpha,20alpha-dihydroxy-pregn-4-en-3-one + NAD(P)+; corticosterone + NADPH + H+ -> ? + NADP+ (less reactive than with 17alpha-hydroxyprogesterone); no activity toward estrone with NADPH; progesterone + NADPH -> 20alpha-hydroxyprogesterone + NADP+ (less reactive than with 17alpha-hydroxyprogesterone)
Cofactors: NADH; NADPH
Activators (+): cysteine (restoring, also other sulfhydryl compounds, NADH-linked to a greater extent than the NADPH-linked activity)
Inhibitors (-): Ag+ (very powerful); Cu2+ (very powerful); Metal ions (strong); Ca2+, Fe2+, Mg2+, Mn2+, Cd2+ and Zn2+ no significant effect; p-chloromercuribenzoate (also other sufhydryl reagents like 5,5'-dithiobis-2-nitrobenzoic acid and iodoacetamide strong); pyridoxal 5'-phosphate (strong, 90% inactivation by 10 mM)
KM: 0.022 mM for NADPH (10 mM cysteine, at 4°C until activity decreases to half of the initial value); 0.052 mM for NADPH (10 mM cysteine); 0.75 mM for NADH (10 mM cysteine); 0.75 mM for NADH (freshly thawed enzyme); 1.1 mM for NADH (10 mM cysteine, at 4°C until activity decreases to half of the initial value); 1.1 mM for NADH (enzyme solution that has been left standing at 4°C until the activity has decreased to half of the initial value)
Specific activity: 0.081 µmol/min/mg
Source tissue: testis
Subunits: monomer
Molecular weight: 35000 Da (gel filtration, sedimentation, sucrose density gradient)
pH optimum: 5.5-7.5 (NADPH); 6.8-7.2 (NADH)
pH range: 4-10
Temperature optimum: 50 °C (reduction of 17alpha-hydroxyprogesterone)
Temperature range: 55 °C (10% of maximal reaction rate at 0°C)
pH stability: 4.2 (activity destroyed below); 5.5 (at pH 5.5 for 30 min, after first purification step)
Thermal stability: 4 °C (at 4°C more stable during purification than at 25°C); 25 °C (unstable); 55 °C (rapidly inactivated); 60 °C (10 min, pH 5.5, complete inactivation of activity of purification step 1 and 2)
Stability: significant activity loss by repeated thawing and freezing
Storage: -20°C, porcine testes, 0.1 M phosphate buffer, pH 7.00.1 M phosphate buffer, pH 7.0, several months; 4 or -20°C, 2 mg/ml purified protein, 0.1 M phosphate buffer, pH 6-9, several days or for months; 4°C or -20°C, ammonium sulfate fraction of purification step 2, over night or several months
Purification: six step procedure, ammonium sulfate fractionation, chromatography, gel filtration

Pineda, J.A.; Murdock, G.L.; Watson, R.J.; Warren, J.C. Stereospecificity of hydrogen transfer by bovine testicular 20alpha-hydroxysteroid dehydrogenase (1989), J. Steroid Biochem., 33, 1223-1228.
Organisms: Bos taurus
Substrates and products: 17alpha-hydroxyprogesterone + NAD(P)H + H+ -> 17alpha,20alpha-dihydroxy-pregn-4-en-3-one + NAD(P)+
Cofactors: NADH (A-specific transfer from NADH); NADPH (A-specific transfer from NADH)
Source tissue: testis

Nakajin, S.; Kawai, Y.; Ohno, S.; Shinoda, M. Purification and characterization of pig adrenal 20alpha-hydroxysteroid dehydrogenase (1989), J. Steroid Biochem., 33, 1181-1189.
Organisms: Sus scrofa
Substrates and products: 17alpha-hydroxyprogesterone + NAD(P)H + H+ -> 17alpha,20alpha-dihydroxy-pregn-4-en-3-one + NAD(P)+ (NADPH preferred)
Cofactors: NADH; NADPH (preferred)
KM: 0.0262 mM for 17alpha-hydroxyprogesterone (isozyme HSD-I); 0.118 mM for 17alpha-hydroxyprogesterone (isozyme HSD-II)
Source tissue: adrenal gland
Post-translational modification: glycoprotein (both isozymes)
Subunits: monomer (1 * 39000 isozyme HSD-I, 1 * 40000 isozyme HSD-I, SDS-PAGE)
Molecular weight: 30000 Da (isozyme HSD-I, HSD-II, gel filtration); 39000 Da (isozyme HSD-I, SDS-PAGE); 40000 Da (isozyme HSD-II, SDS-PAGE)
Purification: ammonium sulfate precipitation, affinity chromatography

Pineda, J.A.; Salinas, M.E.; Warren, J.C. Purification and characterization of 20alpha-hydroxysteroid dehydrogenase from bull testis (1985), J. Steroid Biochem., 23, 1001-1006.
Organisms: Bos taurus
Substrates and products: 17alpha-hydroxyprogesterone + NAD(P)H + H+ -> 17alpha,20alpha-dihydroxy-pregn-4-en-3-one + NAD(P)+ (NADPH preferred); androstenedione and corticosterone not substrates
Cofactors: NADH; NADPH (preferred)
KM: 0.073 mM for 17-hydroxyprogesterone
Specific activity: 0.115 µmol/min/mg
Source tissue: testis
Subunits: monomer (1 * 40000 SDS-PAGE)
Molecular weight: 34000 Da (gel filtration); 40000 Da (SDS-PAGE)
pH optimum: 5.6 (steroid reduction)
Thermal stability: 4 °C (stable in glycerol and dithiothreitol)
Storage: 4°C, in presence of glycerol and DTT
Purification: ammonium sulfate precipitation, affinity chromatography, gel filtration

Kersey, W.H.; Wilcox, R.B. Stereochemistry of hydrogen transfer by rat ovary 20alpha-hydroxysteroid dehydrogenase (1970), Biochemistry, 9, 1284-1286.
Organisms: Rattus norvegicus
Protein: sexually mature, female, albino
Substrates and products: progesterone + NADPH -> 20alpha-hydroxyprogesterone + NADP+
Cofactors: NADPH (hydrogen transfer from pro-R side of NADPH, class A)
Source tissue: ovary
Purification: ammonium sulfate precipitation, chromatography

Kersey, W.H. Molecular weight of 20alpha-hydroxysteroid dehydrogenase estimated by thin layer gel filtration chromatography on Sephadex G-200 (1975), Tex. J. Sci., 26, 607-611.
Organisms: Rattus norvegicus
Source tissue: ovary
Molecular weight: 75100 Da (thin layer gel filtration)

Krafft, A.E.; Winter, J.; Bokkenheuser, V.D.; Hylemon, P.B. Cofactor requirements of steroid-17-20-desmolase and 20alpha-hydroxysteroid dehydrogenase ativities in cell extracts of Clostridium scindens (1987), J. Steroid Biochem., 28, 49-54.
Organisms: [Clostridium] scindens
Protein: human intestinal flora
Substrates and products: 11-deoxycortisol + NADH <=> ? + NAD+ (inducer); cortisol + NADH <=> 20alpha-dihydrocortisol + NAD+ (inducer); cortisone + NADH <=> ? + NAD+ (inducer); 17alpha-hydroxyprogesterone inducer but not substrate
Cofactors: NAD+; NADH
Metals and ions: Mn2+ (required)

Nancarrow, C.D.; Sharaf, M.A.; Sweet, F. Purification of 20alpha-hydroxysteroid oxidoreductase from bovine fetal erythrocytes (1981), Steroids, 37, 539-553.
Organisms: Bos taurus
Cofactors: NADPH
Source tissue: erythrocyte fetal

Hatono-Sato, F.; Shikita, M. 20alpha-hydroxy steroid dehydrogenase of cultured mammalian (HeLa S3) cells (1973), Endocrinol. Jpn., 20, 385-390.
Organisms: Homo sapiens
Substrates and products: 11-deoxycortisol + NADH -> ? + NAD+; 17alpha-hydroxyprogesterone + NAD(P)H + H+ -> 17alpha,20alpha-dihydroxy-pregn-4-en-3-one + NAD(P)+; progesterone + NAD(P)H -> 20alpha-hydroxyprogesterone + NAD(P)+
Source tissue: HeLa-S3 cell
Molecular weight: 30000 Da
Purification: partially by ammonium sulfate fractionation and chromatography

Zhang, Y.; Dufort, I.; Rheault, P.; Luu-The, V. Characterization of a human 20alpha-hydroxysteroid dehydrogenase (2000), J. Mol. Endocrinol., 25, 221-228.
Organisms: Homo sapiens, Mammalia
Reaction and mechanism: 17alpha,20alpha-dihydroxypregn-4-en-3-one + NAD(P)+ = 17alpha-hydroxyprogesterone + NAD(P)H + H+ (aldoketo reductase superfamily) [Homo sapiens]
Natural substrates and products: progesterone + NADPH -> 20alpha-hydroxyprogesterone + NADP+ [Homo sapiens]
Substrates and products: negligible activity with dehydroepiandrosterone, estrone estradiol, 4-androstenendione, testosterone and diydrotestosterone as substrates [Homo sapiens]; progesterone + NAD(P)H -> 20alpha-hydroxyprogesterone + NAD(P)+ (NADPH much more efficient, 4-fold lower Km) [Homo sapiens]
Cofactors: NADH [Homo sapiens]; NADPH [Homo sapiens]
KM: rapid activity decrease upon homogenization [Homo sapiens]; 0.0006 mM for progesterone (NADPH, intact cells) [Homo sapiens]; 0.0066 mM for progesterone (NADPH, cell homogenate) [Homo sapiens]
Source tissue: adrenal gland (20alpha-HSD mRNA very low expressed) [Homo sapiens]; brain (20alpha-HSD mRNA highly expressed) [Homo sapiens]; gland (20alpha-HSD mRNA highly expressed) [Mammalia]; HaCaT cell [Homo sapiens]; liver (20alpha-HSD mRNA highly expressed) [Homo sapiens]; prostate gland (20alpha-HSD mRNA lower expressed) [Homo sapiens]; skin (fibroblast) [Homo sapiens]; testis (20alpha-HSD mRNA lower expressed) [Homo sapiens]; uterus (20alpha-HSD mRNA lower expressed) [Homo sapiens]
Molecular weight: 48150 Da (estimated by 1.3 kb cDNA) [Homo sapiens]
Cloning: cDNA of skin fibroblast cDNA library inserted into pCMV expression vector, transiently transfected into and expressed in HEK-293 cells [Homo sapiens]

Inazu, A.; Sato, K.; Nakayama, T.; Deyashiki, Y.; Hara, A.; Nozawa, Y. Purification and characterization of a novel dimeric 20alpha-hydroxysteroid dehydrogenase from Tetrahymena pyriformis (1994), Biochem. J., 297, 195-200.
Organisms: Tetrahymena pyriformis
Reaction and mechanism: 17alpha,20alpha-dihydroxypregn-4-en-3-one + NAD(P)+ = 17alpha-hydroxyprogesterone + NAD(P)H + H+ (aldoketo reductase superfamily)
Natural substrates and products: role of enzyme suggested to be for detoxication or metabolism of carbonyl compounds because of broad substrate specificity
Substrates and products: 1,2-cyclohexanedione + NADPH + H+ <=> ?; 17alpha,21-dihydroxy-5beta-pregnan-3,20-dione + NADPH + H+ <=> 17alpha,20alpha,21-trihydroxy-5beta-pregnane-3-one + NADP+; 17alpha,21-dihydroxy-5beta-pregnane-3,11,20-trione + NADPH + H+ <=> 17alpha,20alpha,21-trihydroxy-5beta-pregnane-3,11-dione + NADP+; 17alpha-hydroxypregnenolone + NADPH -> ? + NADP+; 17alpha-hydroxyprogesterone + NADPH + H+ <=> 17alpha,20alpha-dihydroxy-pregn-4-en-3-one + NADP+ (best substrate); 2,4-pentanedione + NADPH + H+ <=> 4-hydroxypentan-2-one + NADP+; 20alpha-hydroxy-5beta-pregnan-3-one + NADP+ -> 5beta-pregnane-3,20-dione + NADPH; 4-nitrobenzaldehyde + NADPH -> 4-nitrobenzyl alcohol + NADP+; benzene dihydrodiol + NADP+ <=> 2-hydroxycyclohexa-3,5-diene-1-one + NADPH + H+; camphorquinone + NADP+ <=> ?; D-glyceraldehyde + NADPH + H+ <=> glycerol + NADP+; ethyl acetoaetate + NADPH -> (S)-ethyl 3-hydroxybutyrate + NADP+; isatin + NADPH -> NADP+ + ?; less or no activity with 5beta-androstane-3,17-dione, 17beta-hydroxy-5beta-androstan-3-one, progesterone, 5beta-pregnane-3,20-dione, cortisone oestrone, 20-oxopregnenes without 17alpha-hydroxy group, 20-oxopregnanes, corticosteroides, 3- or 17-oxosteroids, 20beta-hydroxysteroids, 3- or 17-hydroxysteroids, alcohols as substrate, other substrates: isatin, ethyl acetoacetate, camphorquinone, pyridine-3-aldehyde, 1,2-cyclohexanedione, 2,4-pentanedione, 4-nitrobenzaldehyde, benzene-dihydrodiol; phenylglyoxal + NADPH + H+ <=> ?; pyridine-3-aldehyde + NADPH -> NADP+ + ?
Cofactors: NADP+ (strictly specific); NADPH (strictly specific)
Inhibitors (-): barbiturates; Cu2+ (40% inhibition); Diphenic acid (less than 17% inhibition); indomethacin (less than 17% inhibition); no inhibition with thiol reagents, reducing or chelating agents, ADH inhibitors; natural oestrogens (e.g. oestrone less than 15% inhibition); quercitrin; synthetic oestrogens (e.g. hexestrol, silbestrol, dienstrol); valporic acid (less than 17% inhibition)
KM: 0.0002 mM for NADPH (20-oxo and 20alpha-hydroxy-steroids, pH 7.0); 0.0029 mM for 17alpha-hydroxyprogesterone; 0.0034 mM for 17alpha-hydroxypregnenolone; 0.008 mM for NADP+ (20-oxo and 20alpha-hydroxy-steroids, pH 7.0); 0.013 mM for 17alpha,20alpha-dihydroxypregn-4-en-3-one; 0.02 mM for 17alpha,21-dihydroxy-5beta-pregnane-3,11,20-trione; 0.022 mM for 17alpha,21-dihydroxy-5beta-pregnan-3,20-dione; 0.064 mM for isatin; 0.067 mM for ethyl acetoacetate; 0.073 mM for 20alpha-hydroxy-5beta-pregnan-3-one; 0.078 mM for Camphorquinone; 0.081 mM for Pyridine-3-aldehyde; 0.125 mM for 1,2-Cyclohexanedione; 0.21 mM for 2,4-Pentanedione; 0.34 mM for 4-nitrobenzaldehyde; 0.43 mM for Phenylglyoxal; 0.67 mM for D-glyceraldehyde; 2.1 mM for benzene dihydrodiol
Specific activity: 6.2-6.9 µmol/min/mg
Subunits: dimer (2 * 33000, SDS-PAGE)
Molecular weight: 33000 Da (2 * 33000, SDS-PAGE); 68000 Da (gel filtration)
pH optimum: 6-6.5 (17alpha-hydroxyprogesterone reduction); 10.5 (steroid oxidation)
pH range: 5.8-10.5 (25°C, below and above range inactivation)
pH stability: 4.5-11.5 (25°C, below and above range total loss of activity)
Thermal stability: 25 °C (10 min at pH 6-10); 40 °C (up to, for 5 min 95% initial activity, rapidly inactivated above 45°C); 45 °C (rapidly inactivated above)
Stability: 20%, v/v, glycerol for stabilization during purification
Storage: -20°C, purified enzyme, 10 mM Tris/HCl, pH 7.5, 0.5 mM EDTA, 1 mM 2-mercaptoethanol, 20%, v/v, glycerol, 2 weeks, little activity loss; 4°C, Sephadex G-100 fraction, rapid decrease, 2 days, 50% activity loss, 80% activity remaining by addition of 20%, v/v, glycerol
Purification: ammonium sulfate precipitation, ultrafiltration, chromatography